Tfap2c (MGI:MGI:106032)
Organism: Mus musculus
Type: Gene Ontology causal activity model

Annotated activities:
- Tfap2c has DNA binding [direct assay: PMID 9765260]
- Tfap2c has DNA-binding transcription factor activity [direct assay: PMID 15475956]
- Tfap2c has DNA-binding transcription factor activity, RNA polymerase II-specific; input Fgg [direct assay: PMID 8349681]
- Tfap2c has RNA polymerase II cis-regulatory region sequence-specific DNA binding; input Hoxa2 [direct assay: PMID 10068641]
- Tfap2c has RNA polymerase II transcription regulatory region sequence-specific DNA binding [direct assay: PMID 20176728]
- Tfap2c acts causally upstream of or within cell differentiation (occurs in chorion; results in acquisition of features of epithelial cell) [mutant phenotype: PMID 11940672]
- Tfap2c acts causally upstream of or within hair follicle development (results in development of hair follicle) [genetic interaction: PMID 18824566]
- Tfap2c acts causally upstream of or within skin development (results in development of epidermis granular layer) [genetic interaction: PMID 18824566]
- Tfap2c acts causally upstream of or within keratinocyte development (occurs in epidermis spinous layer; results in development of keratinocyte) [genetic interaction: PMID 18824566]
- Tfap2c acts causally upstream of or within forebrain neuron fate commitment [mutant phenotype: PMID 19749747]
- Tfap2c acts causally upstream of or within epithelial cell proliferation involved in mammary gland duct elongation (occurs in mammary gland duct; acts on population of branched duct epithelial cell) [mutant phenotype: PMID 20131354]
- Tfap2c acts causally upstream of or within trophectodermal cell differentiation (occurs in trophectoderm; results in acquisition of features of multi fate stem cell) [mutant phenotype: PMID 20404091]
- Tfap2c acts causally upstream of or within cerebral cortex development (results in development of cortical layer III) [mutant phenotype: PMID 19749747]
- Tfap2c acts causally upstream of or within trophectodermal cell differentiation (occurs in trophectoderm; results in acquisition of features of trophoblast cell) [mutant phenotype: PMID 20404091]
- Tfap2c acts causally upstream of or within skin development (results in development of epidermis cornified layer) [genetic interaction: PMID 18824566]
- Tfap2c acts causally upstream of or within regulation of DNA-templated transcription [mutant phenotype: PMID 9765260]
- Tfap2c acts causally upstream of or within regulation of epidermis development [mutant phenotype: PMID 18353300]
- Tfap2c acts causally upstream of or within keratinocyte development (occurs in epidermis cornified layer; results in development of keratinocyte) [genetic interaction: PMID 18824566]
- Tfap2c acts causally upstream of or within positive regulation of transcription by RNA polymerase II [direct assay: PMID 11694877, PMID 8349681]
- Tfap2c acts causally upstream of or within cerebral cortex development (results in development of occipital cortex) [mutant phenotype: PMID 19749747]
- Tfap2c acts causally upstream of or within regulation of transcription by RNA polymerase II [direct assay: PMID 15475956]
- Tfap2c acts causally upstream of or within somatic stem cell population maintenance (occurs in trophectoderm; acts on population of multi fate stem cell) [mutant phenotype: PMID 20404091]
- Tfap2c acts causally upstream of or within stem cell population maintenance (acts on population of trophoblast cell) [direct assay: PMID 20176728]
- Tfap2c acts causally upstream of or within cerebral cortex development (results in development of cortical layer II) [mutant phenotype: PMID 19749747]
- Tfap2c acts causally upstream of or within keratinocyte development (occurs in epidermis granular layer; results in development of keratinocyte) [genetic interaction: PMID 18824566]
- Tfap2c acts causally upstream of or within cell differentiation (occurs in allantois; results in acquisition of features of epithelial cell) [mutant phenotype: PMID 11940672]
- Tfap2c acts causally upstream of or within epithelial cell proliferation involved in mammary gland duct elongation (occurs in mammary gland duct; acts on population of mammary gland epithelial cell) [mutant phenotype: PMID 20131354]
- Tfap2c acts causally upstream of or within germ-line stem cell population maintenance [mutant phenotype: PMID 19776388]
- Tfap2c acts causally upstream of or within somatic stem cell population maintenance (occurs in trophectoderm; acts on population of trophoblast cell) [mutant phenotype: PMID 20404091]
- Tfap2c acts causally upstream of or within skin development (results in development of epidermis spinous layer) [genetic interaction: PMID 18824566]
- Tfap2c acts causally upstream of or within dichotomous subdivision of terminal units involved in mammary gland duct morphogenesis (occurs in mammary gland duct) [mutant phenotype: PMID 20131354]
- Tfap2c acts causally upstream of or within sebaceous gland development (results in development of pilosebaceous gland) [genetic interaction: PMID 18824566]
- Tfap2c has protein binding; input Tfap2e [physical interaction: PMID 14572467]
- Tfap2c has protein binding [physical interaction: PMID 11694877]
Other statements:
- Tfap2c (located in nucleus (part of epidermis spinous layer; part of epithelial cell)) [direct assay: PMID 18824566]
- Tfap2c (located in nucleus (part of epithelial cell; part of epidermis basal layer)) [direct assay: PMID 18824566]
- Tfap2c (located in nucleus) [direct assay: PMID 9765260]